Receptor: BIR1
Organism: Arabidopsis thaliana

Ligands in cell-cell communication lists:
- AT4G20830: listed by PlantPhoneDB; from STRING
- PAP3 (Purple acid phosphatase 3): listed by PlantPhoneDB; from IntAct; from BIOGRID
- SDF2 (Stromal cell-derived factor 2-like protein): listed by PlantPhoneDB; from STRING